A compound

Properties:
- Formula: C20H20O6
- Exact mass: 356.1260
- Mol weight: 356.37

The compound described above: Cubebin
KEGG compound C10549

Cross-references:
- CAS: 18423-69-3
- PubChem: 12732
- KNApSAcK: C00002591
- NIKKAJI: J10.999A J941.075I
